Candidate Homo sapiens genes, from OCR of the figure and alias matching: SMAD2, SMAD3, FOXP3, MYD88, ID1, CCL22

Paper: PMC6857659
Pathway figure: TGFB signaling pathway and its role in tumor immune microenvironment
